# Streptidine 6-phosphate
KEGG compound C01121

Properties
  Formula: C8H19N6O7P
  Exact mass: 342.1053
  Mol weight: 342.25

Reactions
  dTDP-L-dihydrostreptose + Streptidine 6-phosphate <=> dTDP + O-(1->4)-alpha-L-Dihydrostreptosyl-streptidine 6-phosphate (R04222, EC 2.4.2.27)
  N1-Amidinostreptamine 6-phosphate + L-Arginine <=> Streptidine 6-phosphate + L-Ornithine (R05547)

Pathways
  Streptomycin biosynthesis (map00521)
  Biosynthesis of secondary metabolites (map01110)

Cross-references
  PubChem: 4352
  ChEBI: 17913
  J-GLOBAL: J2.731.597F
